LYVE1 (Homo sapiens): relations recorded in Comparative Toxicogenomics Database
This database curates links between chemicals and genes. Its gene-to-gene pairs are inferred by rule, often only because both genes are linked to the same chemical, so the cited papers may not show a direct effect.

LYVE1 has its expression controlled by NOG [PMID 27188386].
LYVE1 is affected by 2-palmitoylglycerol [PMID 37199045]; 8-Br-cAMP [PMID 22079614]; CGP 52608 [PMID 28238834]; Delta(9)-tetrahydrocannabinol [PMID 29691375]; S-(1,2-dichlorovinyl)-L-cysteine [PMID 35811015]; aflatoxin B1 [PMID 27153756]; benzo[a]pyrene [PMID 20106945, 21569818, 21632981, 21964900, 22610609, 27901495]; birabresib [PMID 35486664]; copper(II) sulfate [PMID 19549813]; dioxygen [PMID 26516004]; dorsomorphin [PMID 27188386]; lipopolysaccharide [PMID 35811015]; medroxyprogesterone acetate [PMID 20843944]; mercury dibromide [PMID 26272509, 27188386]; paracetamol [PMID 21420995, 33387578].
LYVE1 is in a complex with RORA.